Curated chemical-gene interactions, Comparative Toxicogenomics Database
Organism: Sus scrofa

Interactions in context:
- the compound binds to and results in increased activity of FBP1 protein (PMID 12595529)

Compound: Magnesium (MeSH D008274)
